Pathway figure: Human CPTP promotes growth and metastasis via sphingolipid metabolite ceramide and PI4KA/AKT signaling in pancreatic cancer cells
Paper: Human CPTP promotes growth and metastasis via sphingolipid metabolite ceramide and PI4KA/AKT signaling in pancreatic cancer cells. Yanqun Zhang, et al. Int J Biol Sci. 2022;18(13):4963-4983. PMC9379408, F10
Text mining of the figure suggests these Homo sapiens genes: SP1, SP3, CPTP
Text mining of the figure suggests these Mus musculus genes: Sp1, Sp3, Cptp

Caption: Schematic diagram illustrating the proposed mechanism of CPTP in PC cells. CPTP expression affects the levels of sphingolipid metabolite ceramide as well as the PI4KA/AKT signaling pathways. At the point when CPTP expression is upregulated, activation of the PI4KA/AKT signaling pathway and decreased levels of the sphingolipid metabolite ceramide promote PC cell growth and metastasis, respectively. Furthermore, in PC cells, the transcription factors Sp1 and Sp3 operate as upstream positive regulators of CPTP expression. Cer, ceramide.
